Organism: Caldivirga maquilingensis (strain ATCC 700844 / DSM 13496 / JCM 10307 / IC-167)

Sub-pathway: NAD(+) from nicotinamide D-ribonucleotide
Step 1 of 1: Nicotinamide-nucleotide adenylyltransferase, gene Cmaq_1647, UniProt A8M9Z9, EC 2.7.7.1
  beta-nicotinamide D-ribonucleotide + ATP + H(+) = diphosphate + NAD(+) [RHEA:21360]
  Location: Cytoplasm
  Evidence for the pathway: by sequence model

Pathway: NAD(+) biosynthesis (cofactor biosynthesis) in Caldivirga maquilingensis (strain ATCC 700844 / DSM 13496 / JCM 10307 / IC-167).
